Reaction: protein-Npi-phospho-L-histidine:sugar phosphotransferase
KEGG reaction R00811

[Equation]
Sucrose + Protein N(pi)-phospho-L-histidine <=> Sucrose 6-phosphate + Protein histidine

[Compounds]
Sucrose (C00089, C12H22O11)
Protein histidine (C00615, C7H8N4O2R2)
Protein N(pi)-phospho-L-histidine (C04261, C7H9N4O5PR2)
Sucrose 6-phosphate (C16688, C12H23O14P)

[Substrate-product pairs]
Sucrose / Sucrose 6-phosphate (RC00017)
Protein histidine / Protein N(pi)-phospho-L-histidine (RC03206)

[Pathways]
Starch and sucrose metabolism (map00500)

[Enzymes]
protein-Npi-phosphohistidine---sucrose phosphotransferase (EC 2.7.1.211)

[Orthologs]
sucrose PTS system EIIBCA or EIIBC component (scrA, sacP, K02810)

[Cross-references]
RHEA: 49239
